MNXR182536: RXN0-1683.ce.maizeexp.L-GALACTOSE_L-GALACTOSE

Reaction: beta-L-galactose (MNXM7129) [side 1] = beta-L-galactose (MNXM7129) [side 2]
Mass and charge balanced. Transport between compartments.

The same reaction in each source database:
- ModelSEED rxn38519 (RXN0-1683.ce.maizeexp.L-GALACTOSE_L-GALACTOSE): beta-L-galactose [outside] = beta-L-galactose [inside]
- ModelSEED rxn38748 (TRANS-RXNBWI-115506.cd.maizeexp.L-GALACTOSE_L-GALACTOSE): beta-L-galactose [inside] = beta-L-galactose [outside]
